Type: synthetic organic, approved drug

Targets:
- kinase insert domain receptor [KDR] (inhibitor, inhibition; pIC50 8.3; human; PMID 21028894)
- KIT proto-oncogene, receptor tyrosine kinase [KIT] (inhibitor, inhibition; pIC50 8.7; human; PMID 21028894)
- platelet derived growth factor receptor beta [PDGFRB] (inhibitor, inhibition; pIC50 8.4; human; PMID 21028894)

Ligand: famitinib